OR4D9 (Homo sapiens): relations recorded in Comparative Toxicogenomics Database

OR4D9 is affected by benzo[a]pyrene [PMID 27901495].